Alpha-2,8-sialyltransferase 8E (ST8SIA5, UniProt O15466)

Organism: Homo sapiens
EC: 2.4.99.-

Function:
May be involved in the synthesis of gangliosides GD1c, GT1a, GQ1b and GT3 from GD1a, GT1b, GM1b and GD3 respectively.

Reactions catalysed:
Cytidine monophosphate N-acetylneuraminic acid + GD1a => Cytidine monophosphate + GT1a
Cytidine monophosphate N-acetylneuraminic acid + GT1b => Cytidine monophosphate + GQ1
Cytidine monophosphate N-acetylneuraminic acid + Ganglioside GD3 (d18:1/24:1(15Z)) => Cytidine monophosphate + GT3
Cytidine monophosphate N-acetylneuraminic acid + GM1b => Cytidine monophosphate + GD1c